MMP13: innate immunity interactions
Curated in InnateDB. Organism: Homo sapiens.

ATF3 interacts with MMP13 (physical association; MMP13 dna). chromatin immunoprecipitation assay, epithelial cell, breast adenocarcinoma cell line, PMID 27751807
Cleavage reaction involving IL8 and MMP13 (protein cleavage; MMP13 as enzyme, IL8 as enzyme target). protease assay, PMID 17375198
Cleavage reaction involving MMP13 and Cxcl5 (protein cleavage; MMP13 as enzyme, Cxcl5 as enzyme target). protease assay, PMID 17375198
Complex of 3 interactors (physical association; MMP13 dna). chromatin immunoprecipitation assay, epithelial cell, mammary epithelial cell line, PMID 27751807
FOS interacts with MMP13 (physical association; FOS dna, MMP13 dna). unspecified method, PMID 15084595; chromatin immunoprecipitation assays, epithelial cell, osteosarcoma cell line, PMID 11689447
MMP13 interacts with CEBPB (physical association; MMP13 dna). chromatin immunoprecipitation assays, chondrocyte, PMID 19248099
MMP13 interacts with JUN (physical association; MMP13 dna). unspecified method, PMID 15084595; unspecified method, PMID 11469472; chromatin immunoprecipitation assays, epithelial cell, osteosarcoma cell line, PMID 11689447
NCOA2 interacts with MMP13 (physical association; MMP13 dna). chromatin immunoprecipitation assays, epithelial cell, osteosarcoma cell line, PMID 11689447
NR3C1 interacts with MMP13 (physical association; MMP13 dna). chromatin immunoprecipitation assays, epithelial cell, osteosarcoma cell line, PMID 11689447